Candidate Caenorhabditis elegans genes, from OCR of the figure and alias matching: unc-5, rhgf-1, ced-10, rho-1, mig-2, unc-33

Caption: UNC-5 might activate RHGF-1 and thus RHO-1, and UNC-33/CRMP is required for RHO-1 activity to exclude MTs from the growth cone. UNC-5 might activate Rac GTPases in parallel to drive MT exclusion via UNC-33/CRMP. UNC-5 might also engage a parallel pathway to drive MT exclusion.
Paper: RHO-1 and the Rho GEF RHGF-1 interact with UNC-6/Netrin signaling to regulate growth cone protrusion and microtubule organization in Caenorhabditis elegans. Mahekta R. Gujar, et al. PLoS Genet. 2019 Jun;15(6):e1007960. PMC6611649, F13
Pathway figure: RHO-1 and the Rho GEF RHGF-1 interact with UNC-6/Netrin signaling to regulate growth cone protrusion and microtubule organization in Caenorhabditis elegans
